SERPINH1: innate immunity interactions
Curated in InnateDB. Organism: Homo sapiens.

ADRB2 interacts with SERPINH1 (physical association). coimmunoprecipitation, epithelial cell, embryonic kidney cell line, PMID 23798571; affinity chromatography technology, PMID 23798571